A compound

Properties
- Formula: C42H44FeN4O16
- Exact mass: 916.2102
- Mol weight: 916.66

Reactions
- this compound + 2 H+ <=> Fe2+ + Sirohydrochlorin (R02864, EC 4.99.1.4)
- this compound <=> 12,18-Didecarboxysiroheme + 2 CO2 (R12000, EC 4.1.1.111)

Pathways
- Porphyrin metabolism (map00860)
- Metabolic pathways (map01100)
- Biosynthesis of secondary metabolites (map01110)
- Biosynthesis of cofactors (map01240)

Modules
- Siroheme biosynthesis, glutamyl-tRNA => this compound (M00846)
- Heme biosynthesis, archaea, siroheme => heme (M00847)

The compound described above: Siroheme
KEGG compound C00748

Cross-references
- PubChem: 4010
- PDB-CCD: SRM[PDBj]
